2-oxo-4-hexenoate (cpd25591) in ModelSEED biochemistry

formula C6H7O3, charge -1, mass 128.0; SMILES CC/C=C/C(=O)C(=O)[O-]; InChIKey SKGFXOFUJGUPDM-ONEGZZNKSA-M

Synonyms: (4E)-2-oxo-hex-4-enoate

MetaCyc CPD-9165

Formed in:
- H+ + 2-Oxo-5-methyl-cis-muconate => CO2 + 2-oxo-4-hexenoate (rxn25188, EC 4.1.1.77)
Consumed in:
- H2O + 2-oxo-4-hexenoate <=> 2 H+ + 2-oxo-4-hydroxyhexanoate (rxn25189)
- H2O + Acceptor + 2-oxo-4-hexenoate <=> 2-oxo-4-hydroxyhexanoate + Donor-H2 (rxn41525)